A KEGG ortholog group

Pathways
* EGFR tyrosine kinase inhibitor resistance (map01521)
* Endocrine resistance (map01522)
* Virion - Hepatitis viruses (map03272)
* MAPK signaling pathway (map04010)
* ErbB signaling pathway (map04012)
* MAPK signaling pathway - fly (map04013)
* Ras signaling pathway (map04014)
* Rap1 signaling pathway (map04015)
* Calcium signaling pathway (map04020)
* HIF-1 signaling pathway (map04066)
* FoxO signaling pathway (map04068)
* Phospholipase D signaling pathway (map04072)
* Endocytosis (map04144)
* PI3K-Akt signaling pathway (map04151)
* Apoptosis - fly (map04214)
* Dorso-ventral axis formation (map04320)
* Focal adhesion (map04510)
* Integrin signaling (map04518)
* Cadherin signaling (map04519)
* Adherens junction (map04520)
* Gap junction (map04540)
* JAK-STAT signaling pathway (map04630)
* Regulation of actin cytoskeleton (map04810)
* GnRH signaling pathway (map04912)
* Estrogen signaling pathway (map04915)
* Oxytocin signaling pathway (map04921)
* Relaxin signaling pathway (map04926)
* Parathyroid hormone synthesis, secretion and action (map04928)
* Cushing syndrome (map04934)
* Epithelial cell signaling in Helicobacter pylori infection (map05120)
* Shigellosis (map05131)
* Hepatitis C (map05160)
* Human cytomegalovirus infection (map05163)
* Human papillomavirus infection (map05165)
* Coronavirus disease - COVID-19 (map05171)
* Pathways in cancer (map05200)
* Proteoglycans in cancer (map05205)
* MicroRNAs in cancer (map05206)
* Chemical carcinogenesis - receptor activation (map05207)
* Chemical carcinogenesis - reactive oxygen species (map05208)
* Colorectal cancer (map05210)
* Pancreatic cancer (map05212)
* Endometrial cancer (map05213)
* Glioma (map05214)
* Prostate cancer (map05215)
* Melanoma (map05218)
* Bladder cancer (map05219)
* Non-small cell lung cancer (map05223)
* Breast cancer (map05224)
* Hepatocellular carcinoma (map05225)
* Gastric cancer (map05226)
* Central carbon metabolism in cancer (map05230)
* Choline metabolism in cancer (map05231)
* PD-L1 expression and PD-1 checkpoint pathway in cancer (map05235)

Diseases
* Non-small cell lung cancer (H00014)
* Oral cancer (H00016)
* Esophageal cancer (H00017)
* Bladder cancer (H00022)
* Choriocarcinoma (H00028)
* Cervical cancer (H00030)
* Breast cancer (H00031)
* Glioma (H00042)
* Laryngeal cancer (H00055)
* Salivary gland cancer (H01508)
* Oropharyngeal cancer (H01559)
* Neonatal inflammatory skin and bowel disease (H02467)

Functional classification
* KEGG Orthology (KO) > Brite Hierarchies > Protein families: metabolism > Protein kinases
* KEGG Orthology (KO) > Brite Hierarchies > Protein families: signaling and cellular processes > Exosome
* Enzymes > 2. Transferases > 2.7  Transferring phosphorus-containing groups > 2.7.10  Protein-tyrosine kinases > 2.7.10.1  receptor protein-tyrosine kinase
* Protein kinases > Receptor tyrosine kinases (RTK) > EGFR family [OT]
* Exosome > Exosomal proteins > Exosomal proteins of colorectal cancer cells
* Exosome > Exosomal proteins > Exosomal proteins of pancreatic cancer cells
* Exosome > Exosomal proteins > Exosomal proteins of bladder cancer cells

This ortholog is epidermal growth factor receptor.
KEGG ortholog K04361
Symbol: EGFR, ERBB1
EC: 2.7.10.1

Genes in model organisms
* Homo sapiens (human): EGFR
* Mus musculus (house mouse): Egfr
* Drosophila melanogaster (fruit fly): Egfr
* Caenorhabditis elegans (nematode): let-23
* Rattus norvegicus (rat): Egfr
* Danio rerio (zebrafish): LOC101884366, egfra, LOC571431

Cross-references
* GO: 0005006

References
* Shao H et al. Identification and characterization of signal transducer and activator of transcription 3 recruitment sites within the epidermal growth factor receptor. Cancer Res 63:3923-30 (2003)
* Habib AA et al. The epidermal growth factor receptor engages receptor interacting protein and nuclear factor-kappa B (NF-kappa B)-inducing kinase to activate NF-kappa B. Identification of a novel receptor-tyrosine kinase signalosome. J Biol Chem 276:8865-74 (2001) doi:10.1074/jbc.M008458200
* Ullrich A et al. Human epidermal growth factor receptor cDNA sequence and aberrant expression of the amplified gene in A431 epidermoid carcinoma cells. Nature 309:418-25 (1984) PMID:6328312
